A drug

## Properties
* Formula: C17H17N3O. HCl
* Exact mass: 315.1138
* Mol weight: 315.80

## Efficacy
* Antineoplastic, Tubulin polymerization inhibitor

## Pathways of the targets
* Gap junction (hsa04540)

Name of this drug: Verubulin hydrochloride (USAN)
KEGG drug D10030

## Classification
* Target-based classification of drugs > Not elsewhere classified > Cellular process > Cytoskeleton > TUBB

## Comment
* Chemical structure group: DG01411

## Cross-references
* CAS: 917369-31-4
* PubChem: 135626750
* LigandBox: D10030
